beta-D-fructofuranose
Type: small molecule
Organism: Homo sapiens
Identifier: CHEBI:28645

Curated causal relations that act on it:
- Food intake (phenotype) up-regulates beta-D-fructofuranose (small molecule).
  Evidence (PMID 29388924; Homo sapiens): Glucose is the predominant form of circulating sugar in animals, while sucrose, the disaccharide composed of equal portions of glucose and fructose, is the predominant circulating sugar in plants. As plants form the basis of the food chain, herbivores and omnivores are highly adapted to use sucrose for energetic and biosynthetic needs.
- KHK (Ketohexokinase) down-regulates the quantity of beta-D-fructofuranose (small molecule) by chemical modification.
  Evidence (PMID 38971308; Homo sapiens): KHK catalyzes the phosphorylation of the C1 hydroxyl of fructose to generate fructose-1-phosphate (F-1P)